Overexpression of Rab40b promotes hepatocellular carcinoma cell proliferation and metastasis by upregulating cyclin D1, cyclin E1 and MMP2 via PI3K/AKT signaling pathway
Overexpression of Rab40b Promotes Hepatocellular Carcinoma Cell Proliferation and Metastasis via PI3K/AKT Signaling Pathway. Li-Wei Shi, et al. Cancer Manag Res. 2020;12:10139-10150. PMC7569249, F5

Overexpression of Rab40b promotes hepatocellular carcinoma cell proliferation and metastasis by upregulating cyclin D1, cyclin E1 and MMP2 via PI3K/AKT signaling pathway. Overexpression of Rab40b promotes hepatocellular carcinoma cell proliferation by upregulating cyclin D1, cyclin E1 and downregulating p21 via PI3K/AKT signaling pathway. Moreover, overexpression of Rab40b promotes hepatocellular carcinoma cell metastasis by upregulating MMP2 via PI3K/AKT signaling pathway.

Candidate Homo sapiens genes, from OCR of the figure and alias matching: RAB40B, CCND1, CCNE1, MMP2
